Pathway figure: Working model
Paper: Mitochondrial NADK2‐dependent NADPH controls tau oligomer uptake in human neurons. Evelyn Pardo, et al. Alzheimers Dement. 2026 Jun;22(6). PMC13272107, F7
Possible Homo sapiens genes, matched automatically to the figure's text: LRP1, NADK2, PYCR1, PSC, PRODH
Possible Mus musculus genes, matched automatically to the figure's text: Lrp1, Nadk2, Pycr1, Prodh

Caption: Working model. Mitochondrial mitochondrial NAD kinase 2 (NADK2) ‐dependent nicotinamide adenine dinucleotide phosphate (NADPH) facilitates Tau oligomers’ (TauOs’) entry into human neurons. TauOs upregulate the expression of NADK2 and stimulate the de novo synthesis of mitochondrial NADPH. Notably, this upregulation of NADPH was observed in the PS19 live mouse brain (which naturally produces human TauOs) months before cognitive decline onset, and in “inducible AD neurons” obtained from direct conversion of human dermal fibroblasts. Activation of this NADK2‐dependent biochemical pathway somehow controls the expression of the LRP1, a main TauO receptor in the neuronal plasma membrane. This vicious cycle, whereby TauOs orchestrate mitochondrial NADPH metabolism and membrane trafficking to stimulate their own uptake, implies that TauO‐mediated dysregulation of NADK2 is one of the earliest molecular missteps in Alzheimer's disease (AD) pathogenesis
